A biochemical reaction

[Equation]
S-Adenosyl-L-methionine + 8-Demethylnovobiocic acid <=> S-Adenosyl-L-homocysteine + Novobiocic acid

[Compounds]
* S-Adenosyl-L-methionine (C00019, C15H22N6O5S)
* S-Adenosyl-L-homocysteine (C00021, C14H20N6O5S)
* Novobiocic acid (C12474, C22H21NO6)
* 8-Demethylnovobiocic acid (C20629, C21H19NO6)

[Substrate-product pairs]
* S-Adenosyl-L-methionine / S-Adenosyl-L-homocysteine (RC00003)
* Novobiocic acid / 8-Demethylnovobiocic acid (RC01662)

[Pathways]
* Novobiocin biosynthesis (map00401)
* Metabolic pathways (map01100)
* Biosynthesis of secondary metabolites (map01110)

This reaction is S-adenosyl-L-methionine:8-demethylnovobiocic acid C8-methyltransferase.
KEGG reaction R10454

[Enzymes]
* 8-demethylnovobiocic acid C8-methyltransferase (EC 2.1.1.284)

[Orthologs]
* 8-demethylnovobiocic acid C8-methyltransferase (novO, couO, K12705)

[Cross-references]
* RHEA: 36654
